p53 Signaling Network (SPIKE map) (part 1 of 2)

Organism: Homo sapiens

This gene encodes tumor protein p53, which responds to diverse cellular stresses to regulate target genes that induce cell cycle arrest, apoptosis, senescence, DNA repair, or changes in metabolism. p53 is a DNA-binding protein containing transcription activation, DNA-binding, and oligomerization domains. It is postulated to bind to a p53-binding site and activate expression of downstream genes that inhibit growth and/or invasion, and thus function as a tumor suppressor. Mutants of p53 that frequently occur in a number of different human cancers fail to bind the consensus DNA binding site, and hence cause the loss of tumor suppressor activity. In its anti-cancer role, p53 works through several mechanisms: (i) It can activate DNA repair proteins when DNA has sustained damage. (ii) It can induce growth arrest by holding the cell cycle at the G1/S regulation point on DNA damage recognition (if it holds the cell here for long enough, the DNA repair proteins will have time to fix the damage and the cell will be allowed to continue the cell cycle.) (iii) It can initiate apoptosis, the programmed cell death, if the DNA damage proves to be irreparable.

Compartments: SPIKE_cell

Species
- Active_CASP10: GeneID 843
- Active_TRIM22: GeneID 10346
- Active_CASP9: GeneID 842
- Active_CASP8: GeneID 841
- Active_E2F1: GeneID 1869
- Active_WRAP53: GeneID 55135
- Active_BIRC3: GeneID 330
- Active_XIAP: GeneID 331
- Active_FADD: GeneID 8772
- Active_ATF2: GeneID 1386
- Active_RRM2B: GeneID 50484
- Active_RAD51: GeneID 5888
- Active_TP73: GeneID 7161
- Active_BCL6: GeneID 604
- Active_MIR605: GeneID 693190
- Active_PPM1D: GeneID 8493
- Active_IER3: GeneID 8870
- Active_BID: GeneID 637
- Active_BTG2: GeneID 7832
- Active_MDM4: GeneID 4194
- Active_MLH1: GeneID 4292
- Active_BAX: GeneID 581
- Active_TP63: GeneID 8626
- Active_TP53AIP1: GeneID 63970
- Active_MDM2: GeneID 4193
- Active_CASP6: GeneID 839
- Active_RB1: GeneID 5925
- Active_CASP1: GeneID 834
- Active_XPC: GeneID 7508
- Active_ACIN1: GeneID 22985
- Active_CASP3: GeneID 836
- Active_PMAIP1: GeneID 5366
- Active_C13orf15: GeneID 28984
- Active_LRDD: GeneID 55367
- Active_RFWD2: GeneID 64326
- Active_TP53INP1: GeneID 94241
- Active_FBXW7: GeneID 55294
- Active_ATR: GeneID 545
- Active_ATM: GeneID 472
- Active_SESN2: GeneID 83667
- Active_MIR504: GeneID 574507
- Active_MAPK3: GeneID 5595
- Active_SESN3: GeneID 143686
- Active_DAPK1: GeneID 1612
- Active_PRC1: GeneID 9055
- Active_SIRT1: GeneID 23411
- Active_KAT5: GeneID 10524
- Active_CHEK2: GeneID 11200
- Active_EGR1: GeneID 1958
- Active_MAPKAPK5: GeneID 8550
- Active_APAF1: GeneID 317
- Active_CDKN2A: GeneID 1029
- Active_ERCC6: GeneID 2074
- Active_CDKN1A: GeneID 1026
- Active_FDXR: GeneID 2232
- Active_BNIP3L: GeneID 665
- Active_HUS1: GeneID 3364
- Active_DUSP1: GeneID 1843
- Active_BBC3: GeneID 27113
- Active_GADD45A: GeneID 1647
- Active_GTSE1: GeneID 51512
- Active_DDB2: GeneID 1643
- Active_MIR125B1: GeneID 406911
- Active_PCNA: GeneID 5111
- Active_DUSP5: GeneID 1847
- Active_DDB1: GeneID 1642
- Active_CCND1: GeneID 595
- Active_PTEN: GeneID 5728
- Active_BCL2: GeneID 596
- Active_TRAF4: GeneID 9618
- Active_BIRC2: GeneID 329
- Active_MIR125B2: GeneID 406912
- Active_MSH2: GeneID 4436
- Active_PADI4: GeneID 23569
- Active_SESN1: GeneID 27244
- Active_HSP90AB1: GeneID 3326
- Active_TP53: GeneID 7157
- Active_TP53BP1: GeneID 7158
- Active_PMS2: GeneID 5395
- Active_FAS: GeneID 355
- Active_CDC25C: GeneID 995
- Active_FASLG: GeneID 356
- Active_ATF3: GeneID 467
- Active_C12orf5: GeneID 57103
- Active_CDC20: GeneID 991
- Active_CCNG1: GeneID 900
- Active_CCNE1: GeneID 898
- Active_CCND3: GeneID 896
- Active_CCND2: GeneID 894
- Active_E2F2: GeneID 1870
- Active_E2F3: GeneID 1871
- Active_BCL2L1: GeneID 598
- Active_BCL2L2: GeneID 599
- Active_MCL1: GeneID 4170
- Active_BCL2A1: GeneID 597
- Active_BCL2L10: GeneID 10017
- Active_HIST4H4: GeneID 121504
- Active_HIST1H4F: GeneID 8361
- Active_HIST1H4A: GeneID 8359
- Active_HIST1H4B: GeneID 8366
- Active_HIST1H4C: GeneID 8364
- Active_HIST1H4D: GeneID 8360
- Active_HIST1H4E: GeneID 8367
- Active_HIST1H4H: GeneID 8365
- Active_HIST1H4I: GeneID 8294
- Active_HIST1H4J: GeneID 8363
- Active_HIST1H4K: GeneID 8362
- Active_HIST1H4L: GeneID 8368
- Active_HIST2H4A: GeneID 8370
- Active_HIST2H4B: GeneID 554313
- Active_BCL2L11: GeneID 10018
- Active_BIK: GeneID 638
- Active_BAD: GeneID 572
- Active_HRK: GeneID 8739
- Active_BMF: GeneID 90427
- Active_BNIP3: GeneID 664
- Active_BAK1: GeneID 578
- Active_BOK: GeneID 666
- Active_MAPK11: GeneID 5600
- Active_MAPK12: GeneID 6300
- Active_MAPK13: GeneID 5603
- Active_MAPK14: GeneID 1432
- Active_HIST2H3C: GeneID 126961
- Active_HIST1H3A: GeneID 8350
- Active_HIST1H3B: GeneID 8358
- Active_HIST1H3C: GeneID 8352
- Active_HIST1H2AD: GeneID 3013
- Active_HIST1H3E: GeneID 8353
- Active_HIST1H3F: GeneID 8968
- Active_HIST1H3G: GeneID 8355
- Active_HIST1H3H: GeneID 8357
- Active_HIST1H3I: GeneID 8354
- Active_HIST1H3J: GeneID 8356
- Active_H3F3A: GeneID 3020
- Active_H3F3B: GeneID 3021
- Active_HIST2H3A: GeneID 333932
- Active_HIST2H3D: GeneID 653604
- Active_MAPK4: GeneID 5596
- Active_MAPK6: GeneID 5597
- Active_MAPK7: GeneID 5598
- Active_MAPK1: GeneID 5594
- Active_MIR34A: GeneID 407040
- Active_MIR34C: GeneID 407042
- Active_MIR34B: GeneID 407041
- Active_MAPK8: GeneID 5599
- Active_MAPK9: GeneID 5601
- Active_MAPK10: GeneID 5602
- Active_SCF-FBXW7: symbol Active_SCF; GeneID 55294
- Active_xeroderma pigmentosum complementation group E: symbol Active_DDB1_2__XPE_; GeneID 1642; GeneID 1643
- Active_NuA4/Tip60 HAT complex: symbol Active_NuA4
- Active_CycA-Cdk2: symbol Active_CycA_Cdk2
- Active_CyclinD-CDK4: symbol Active_CycD_Cdk4; GeneID TAU:F-000006
- Active_SWI/SNF: symbol Active_SWI_SNF
- Active_Protein phosphatase 2A: symbol Active_PP2A
- Active_chromatin assembly factor 1: symbol Active_CAF_1
- Active_APAF1-CASP9 precursor: symbol Active_apoptosome
- Active_Replication Factor C: symbol Active_RFC
- Cyclin D homologs: symbol CycD; GeneID 595; GeneID 894; GeneID 896
- E2F1-3: symbol E2F1_3; GeneID 1869; GeneID 1870; GeneID 1871
- Sestrins: GeneID 83667; GeneID 143686; GeneID 27244
- BCL2 family (Anti-apoptotic): symbol BCL2_fam; GeneID 596; GeneID 598; GeneID 599; GeneID 4170; GeneID 597; GeneID 10017
- H4 histones: symbol H4; GeneID 121504; GeneID 8361; GeneID 8359; GeneID 8366; GeneID 8364; GeneID 8360; GeneID 8367; GeneID 8365
- BH3 family: symbol BH3_fam; GeneID 637; GeneID 10018; GeneID 638; GeneID 572; GeneID 8739; GeneID 27113; GeneID 5366; GeneID 90427
- BAX family: symbol BAX_fam; GeneID 581; GeneID 578; GeneID 666
- p38 MAPK: symbol p38; GeneID 5600; GeneID 6300; GeneID 5603; GeneID 1432
- histone H3: symbol H3; GeneID 126961; GeneID 8350; GeneID 8358; GeneID 8352; GeneID 3013; GeneID 8353; GeneID 8968; GeneID 8355
- mitogen-activated protein kinaseS (mapk) 1 & 3: symbol ERK1_2; GeneID 5594; GeneID 5595
- ERK - MAPKs: symbol ERK; GeneID 5596; GeneID 5597; GeneID 5598; GeneID WEB:0003740; GeneID 5594; GeneID 5595
- microRNA-34: symbol miR_34; GeneID 407040; GeneID 407042; GeneID 407041
- JNK1-3: symbol JNK; GeneID 5599; GeneID 5601; GeneID 5602
- NonActive_ACIN1: GeneID 22985
- NonActive_PCNA: GeneID 5111
- NonActive_chromatin assembly factor 1: symbol NonActive_CAF_1
- NonActive_MDM2: GeneID 4193
- NonActive_TP53: GeneID 7157
- NonActive_CASP3: GeneID 836
- NonActive_APAF1: GeneID 317
- NonActive_CASP9: GeneID 842
- NonActive_XPC: GeneID 7508
- NonActive_CASP8: GeneID 841
- NonActive_CCND1: GeneID 595
- NonActive_FADD: GeneID 8772
- NonActive_FAS: GeneID 355
- NonActive_CycA-Cdk2: symbol NonActive_CycA_Cdk2
- NonActive_CCND3: GeneID 896
- NonActive_APAF1-CASP9 precursor: symbol NonActive_apoptosome
- NonActive_MAPK3: GeneID 5595
- NonActive_ATM: GeneID 472
- NonActive_CCNE1: GeneID 898
- NonActive_CyclinD-CDK4: symbol NonActive_CycD_Cdk4; GeneID TAU:F-000006
- NonActive_CHEK2: GeneID 11200
- NonActive_HIST4H4: GeneID 121504
- NonActive_HIST1H4F: GeneID 8361
- NonActive_HIST1H4A: GeneID 8359
- NonActive_HIST1H4B: GeneID 8366
- NonActive_HIST1H4C: GeneID 8364
- NonActive_HIST1H4D: GeneID 8360
- NonActive_HIST1H4E: GeneID 8367
- NonActive_HIST1H4H: GeneID 8365
- NonActive_HIST1H4I: GeneID 8294
- NonActive_HIST1H4J: GeneID 8363
- NonActive_HIST1H4K: GeneID 8362
- NonActive_HIST1H4L: GeneID 8368
- NonActive_HIST2H4A: GeneID 8370
- NonActive_HIST2H4B: GeneID 554313
- NonActive_MAPK8: GeneID 5599
- NonActive_MAPK9: GeneID 5601
- NonActive_MAPK10: GeneID 5602
- NonActive_E2F1: GeneID 1869
- NonActive_E2F2: GeneID 1870
- NonActive_E2F3: GeneID 1871
- NonActive_MAPK11: GeneID 5600
- NonActive_MAPK12: GeneID 6300
- NonActive_MAPK13: GeneID 5603
- NonActive_MAPK14: GeneID 1432
- NonActive_TP53BP1: GeneID 7158
- NonActive_HIST2H3C: GeneID 126961
- NonActive_HIST1H3A: GeneID 8350
- NonActive_HIST1H3B: GeneID 8358
- NonActive_HIST1H3C: GeneID 8352
- NonActive_HIST1H2AD: GeneID 3013
- NonActive_HIST1H3E: GeneID 8353
- NonActive_HIST1H3F: GeneID 8968
- NonActive_HIST1H3G: GeneID 8355
- NonActive_HIST1H3H: GeneID 8357
- NonActive_HIST1H3I: GeneID 8354
- NonActive_HIST1H3J: GeneID 8356
- NonActive_H3F3A: GeneID 3020
- NonActive_H3F3B: GeneID 3021
- NonActive_HIST2H3A: GeneID 333932
- NonActive_HIST2H3D: GeneID 653604
- NonActive_BAX: GeneID 581
- NonActive_BAK1: GeneID 578
- NonActive_BOK: GeneID 666
- mRNA_PRC1: GeneID 9055
- mRNA_TRIM22: GeneID 10346
- mRNA_DAPK1: GeneID 1612
- mRNA_PPM1D: GeneID 8493
- mRNA_ATF3: GeneID 467
- mRNA_MIR605: GeneID 693190
- mRNA_HSP90AB1: GeneID 3326
- mRNA_TP53: GeneID 7157
- mRNA_FDXR: GeneID 2232
- mRNA_IER3: GeneID 8870
- mRNA_RRM2B: GeneID 50484
- mRNA_TP53INP1: GeneID 94241
- mRNA_C12orf5: GeneID 57103
- mRNA_TRAF4: GeneID 9618
- mRNA_BBC3: GeneID 27113
- mRNA_LRDD: GeneID 55367
- mRNA_FAS: GeneID 355
- mRNA_BTG2: GeneID 7832
- mRNA_FASLG: GeneID 356
- mRNA_CDKN1A: GeneID 1026
- mRNA_DDB2: GeneID 1643
- mRNA_CCNG1: GeneID 900
- mRNA_FBXW7: GeneID 55294
- mRNA_RB1: GeneID 5925
- mRNA_PTEN: GeneID 5728
- mRNA_MDM2: GeneID 4193
- mRNA_APAF1: GeneID 317
- mRNA_TP53AIP1: GeneID 63970
- mRNA_BAX: GeneID 581
- mRNA_CDC20: GeneID 991
- mRNA_DUSP5: GeneID 1847
- mRNA_GTSE1: GeneID 51512
- mRNA_BID: GeneID 637
- mRNA_BCL2: GeneID 596
- mRNA_GADD45A: GeneID 1647
- mRNA_PMAIP1: GeneID 5366
- mRNA_CASP6: GeneID 839
- mRNA_CASP10: GeneID 843
- mRNA_CASP1: GeneID 834
- mRNA_C13orf15: GeneID 28984
- mRNA_BNIP3L: GeneID 665
- mRNA_BCL6: GeneID 604
- mRNA_TP73: GeneID 7161
- mRNA_TP63: GeneID 8626
- mRNA_RAD51: GeneID 5888
- mRNA_MLH1: GeneID 4292
- mRNA_PMS2: GeneID 5395
- mRNA_CDC25C: GeneID 995
- mRNA_MSH2: GeneID 4436
- mRNA_PCNA: GeneID 5111
- mRNA_PADI4: GeneID 23569
- mRNA_DUSP1: GeneID 1843
- mRNA_SESN2: GeneID 83667
- mRNA_SESN3: GeneID 143686
- mRNA_SESN1: GeneID 27244
- mRNA_CDKN2A: GeneID 1029
- mRNA_MIR34A: GeneID 407040
- mRNA_MIR34C: GeneID 407042
- mRNA_MIR34B: GeneID 407041

Reactions
1. SCF-FBXW7_containment: Active_FBXW7 <=> Active_SCF-FBXW7
2. xeroderma pigmentosum complementation group E_containment: Active_DDB1 + Active_DDB2 <=> Active_xeroderma pigmentosum complementation group E
3. NuA4/Tip60 HAT complex_containment: (nothing) => Active_NuA4/Tip60 HAT complex
4. CycA-Cdk2_containment: (nothing) => Active_CycA-Cdk2
5. CyclinD-CDK4_containment: (nothing) => Active_CyclinD-CDK4
6. SWI/SNF_containment: (nothing) => Active_SWI/SNF
7. Protein phosphatase 2A_containment: (nothing) => Active_Protein phosphatase 2A
8. chromatin assembly factor 1_containment: (nothing) => Active_chromatin assembly factor 1
9. APAF1-CASP9 precursor_containment: (nothing) => Active_APAF1-CASP9 precursor
10. Replication Factor C_containment: (nothing) => Active_Replication Factor C
11. Regulation_of_CASP3_on_ACIN1_using_Proteolytic Processing (degradation): NonActive_ACIN1 => Active_ACIN1
   catalyst: Active_CASP3
12. Regulation_of_RFC_on_PCNA_using_Physical Interaction (conformational transition): NonActive_PCNA => Active_PCNA
   catalyst: Active_Replication Factor C
13. Regulation_of_PCNA_on_CAF-1_using_Physical Interaction (conformational transition): NonActive_chromatin assembly factor 1 => Active_chromatin assembly factor 1
   catalyst: Active_PCNA
14. Regulation_of_ATM_on_MDM2_using_Phosphorylation (phosphorylation): NonActive_MDM2 => Active_MDM2
   inhibitor: Active_ATM
15. Regulation_of_RFWD2_on_TP53_using_Ubiquitination (ubiquitination): NonActive_TP53 => Active_TP53
   inhibitor: Active_RFWD2
16. Regulation_of_XIAP_on_CASP3_using_Ubiquitination (ubiquitination): NonActive_CASP3 => Active_CASP3
   inhibitor: Active_XIAP
17. Regulation_of_BAX_on_APAF1_using_Other: NonActive_APAF1 => Active_APAF1
   catalyst: Active_BAX
18. Regulation_of_BIRC3_on_CASP3_using_Physical Interaction (conformational transition): NonActive_CASP3 => Active_CASP3
   inhibitor: Active_BIRC3
19. Regulation_of_XIAP_on_CASP9_using_Physical Interaction (conformational transition): NonActive_CASP9 => Active_CASP9
   inhibitor: Active_XIAP
20. Regulation_of_HUS1_on_PCNA_using_Physical Interaction (conformational transition): NonActive_PCNA => Active_PCNA
   catalyst: Active_HUS1
21. Regulation_of_PP2A_on_TP53_using_Dephosphorylation (dephosphorylation): NonActive_TP53 => Active_TP53
   inhibitor: Active_Protein phosphatase 2A
22. Regulation_of_SIRT1_on_TP53_using_Deacetylation: NonActive_TP53 => Active_TP53
   inhibitor: Active_SIRT1
23. Regulation_of_TP53BP1_on_TP53_using_Physical Interaction (conformational transition): NonActive_TP53 => Active_TP53
   catalyst: Active_TP53BP1
24. Regulation_of_DDB1-2 (XPE)_on_XPC_using_Physical Interaction (conformational transition): NonActive_XPC => Active_XPC
   catalyst: Active_xeroderma pigmentosum complementation group E
25. Regulation_of_MDM4_on_TP53_using_Physical Interaction (conformational transition): NonActive_TP53 => Active_TP53
   inhibitor: Active_MDM4
26. Regulation_of_KAT5_on_TP53_using_Acetylation: NonActive_TP53 => Active_TP53
   catalyst: Active_KAT5
27. Regulation_of_CASP9_on_CASP3_using_Proteolytic Processing (degradation): NonActive_CASP3 => Active_CASP3
   catalyst: Active_CASP9
28. Regulation_of_APAF1_on_CASP9_using_Physical Interaction (conformational transition): NonActive_CASP9 => Active_CASP9
   catalyst: Active_APAF1
29. Regulation_of_CASP8_on_CASP3_using_Proteolytic Processing (degradation): NonActive_CASP3 => Active_CASP3
   catalyst: Active_CASP8
30. Regulation_of_FADD_on_CASP8_using_Physical Interaction (conformational transition): NonActive_CASP8 => Active_CASP8
   catalyst: Active_FADD
31. Regulation_of_BTG2_on_CCND1_using_Other: NonActive_CCND1 => Active_CCND1
   inhibitor: Active_BTG2
32. Regulation_of_FAS_on_FADD_using_Physical Interaction (conformational transition): NonActive_FADD => Active_FADD
   catalyst: Active_FAS
33. Regulation_of_FASLG_on_FAS_using_Physical Interaction (conformational transition): NonActive_FAS => Active_FAS
   catalyst: Active_FASLG
34. Regulation_of_ATR_on_TP53_using_Phosphorylation (phosphorylation): NonActive_TP53 => Active_TP53
   catalyst: Active_ATR
35. Regulation_of_CDKN1A_on_CycA-Cdk2_using_Physical Interaction (conformational transition): NonActive_CycA-Cdk2 => Active_CycA-Cdk2
   inhibitor: Active_CDKN1A
36. Regulation_of_CDKN1A_on_CCND3_using_Physical Interaction (conformational transition): NonActive_CCND3 => Active_CCND3
   inhibitor: Active_CDKN1A
37. Regulation_of_MDM2_on_TP53_using_Physical Interaction (conformational transition): NonActive_TP53 => Active_TP53
   inhibitor: Active_MDM2
38. Regulation_of_TP53AIP1_on_apoptosome_using_Indirect: NonActive_APAF1-CASP9 precursor => Active_APAF1-CASP9 precursor
   catalyst: Active_TP53AIP1
39. Regulation_of_NuA4_on_TP53_using_Other: NonActive_TP53 => Active_TP53
   catalyst: Active_NuA4/Tip60 HAT complex
40. Regulation_of_ATM_on_TP53_using_Phosphorylation (phosphorylation): NonActive_TP53 => Active_TP53
   catalyst: Active_ATM
41. Regulation_of_BIRC2_on_CASP9_using_Physical Interaction (conformational transition): NonActive_CASP9 => Active_CASP9
   inhibitor: Active_BIRC2
42. Regulation_of_BIRC2_on_CASP3_using_Physical Interaction (conformational transition): NonActive_CASP3 => Active_CASP3
   inhibitor: Active_BIRC2
43. Regulation_of_DUSP5_on_MAPK3_using_Dephosphorylation (dephosphorylation): NonActive_MAPK3 => Active_MAPK3
   inhibitor: Active_DUSP5
44. Regulation_of_PPM1D_on_ATM_using_Dephosphorylation (dephosphorylation): NonActive_ATM => Active_ATM
   inhibitor: Active_PPM1D
45. Regulation_of_FBXW7_on_CCNE1_using_Ubiquitination (ubiquitination): NonActive_CCNE1 => Active_CCNE1
   inhibitor: Active_FBXW7
46. Regulation_of_CDKN2A_on_CycD-Cdk4_using_Physical Interaction (conformational transition): NonActive_CyclinD-CDK4 => Active_CyclinD-CDK4
   inhibitor: Active_CDKN2A
47. Regulation_of_MAPKAPK5_on_TP53_using_Phosphorylation (phosphorylation): NonActive_TP53 => Active_TP53
   catalyst: Active_MAPKAPK5
48. Regulation_of_SWI/SNF_on_TP53_using_Other: NonActive_TP53 => Active_TP53
   catalyst: Active_SWI/SNF
49. Regulation_of_ATM_on_CHEK2_using_Phosphorylation (phosphorylation): NonActive_CHEK2 => Active_CHEK2
   catalyst: Active_ATM
50. Regulation_of_ERCC6_on_TP53_using_Physical Interaction (conformational transition): NonActive_TP53 => Active_TP53
   inhibitor: Active_ERCC6
51. Regulation_of_PPM1D_on_CHEK2_using_Dephosphorylation (dephosphorylation): NonActive_CHEK2 => Active_CHEK2
   inhibitor: Active_PPM1D
52. Regulation_of_MAPK11_on_TP53_using_Phosphorylation (phosphorylation): NonActive_TP53 => Active_TP53
   catalyst: Active_MAPK11
53. Regulation_of_MAPK12_on_TP53_using_Phosphorylation (phosphorylation): NonActive_TP53 => Active_TP53
   catalyst: Active_MAPK12
54. Regulation_of_MAPK13_on_TP53_using_Phosphorylation (phosphorylation): NonActive_TP53 => Active_TP53
   catalyst: Active_MAPK13
55. Regulation_of_MAPK14_on_TP53_using_Phosphorylation (phosphorylation): NonActive_TP53 => Active_TP53
   catalyst: Active_MAPK14
56. Regulation_of_PADI4_on_HIST4H4_using_Dephosphorylation (dephosphorylation): NonActive_HIST4H4 => Active_HIST4H4
   inhibitor: Active_PADI4
57. Regulation_of_PADI4_on_HIST1H4F_using_Dephosphorylation (dephosphorylation): NonActive_HIST1H4F => Active_HIST1H4F
   inhibitor: Active_PADI4
58. Regulation_of_PADI4_on_HIST1H4A_using_Dephosphorylation (dephosphorylation): NonActive_HIST1H4A => Active_HIST1H4A
   inhibitor: Active_PADI4
59. Regulation_of_PADI4_on_HIST1H4B_using_Dephosphorylation (dephosphorylation): NonActive_HIST1H4B => Active_HIST1H4B
   inhibitor: Active_PADI4
60. Regulation_of_PADI4_on_HIST1H4C_using_Dephosphorylation (dephosphorylation): NonActive_HIST1H4C => Active_HIST1H4C
   inhibitor: Active_PADI4
61. Regulation_of_PADI4_on_HIST1H4D_using_Dephosphorylation (dephosphorylation): NonActive_HIST1H4D => Active_HIST1H4D
   inhibitor: Active_PADI4
62. Regulation_of_PADI4_on_HIST1H4E_using_Dephosphorylation (dephosphorylation): NonActive_HIST1H4E => Active_HIST1H4E
   inhibitor: Active_PADI4
63. Regulation_of_PADI4_on_HIST1H4H_using_Dephosphorylation (dephosphorylation): NonActive_HIST1H4H => Active_HIST1H4H
   inhibitor: Active_PADI4
64. Regulation_of_PADI4_on_HIST1H4I_using_Dephosphorylation (dephosphorylation): NonActive_HIST1H4I => Active_HIST1H4I
   inhibitor: Active_PADI4
65. Regulation_of_PADI4_on_HIST1H4J_using_Dephosphorylation (dephosphorylation): NonActive_HIST1H4J => Active_HIST1H4J
   inhibitor: Active_PADI4
66. Regulation_of_PADI4_on_HIST1H4K_using_Dephosphorylation (dephosphorylation): NonActive_HIST1H4K => Active_HIST1H4K
   inhibitor: Active_PADI4
67. Regulation_of_PADI4_on_HIST1H4L_using_Dephosphorylation (dephosphorylation): NonActive_HIST1H4L => Active_HIST1H4L
   inhibitor: Active_PADI4
68. Regulation_of_PADI4_on_HIST2H4A_using_Dephosphorylation (dephosphorylation): NonActive_HIST2H4A => Active_HIST2H4A
   inhibitor: Active_PADI4
69. Regulation_of_PADI4_on_HIST2H4B_using_Dephosphorylation (dephosphorylation): NonActive_HIST2H4B => Active_HIST2H4B
   inhibitor: Active_PADI4
70. Regulation_of_DUSP1_on_MAPK8_using_Dephosphorylation (dephosphorylation): NonActive_MAPK8 => Active_MAPK8
   inhibitor: Active_DUSP1
71. Regulation_of_DUSP1_on_MAPK9_using_Dephosphorylation (dephosphorylation): NonActive_MAPK9 => Active_MAPK9
   inhibitor: Active_DUSP1
72. Regulation_of_DUSP1_on_MAPK10_using_Dephosphorylation (dephosphorylation): NonActive_MAPK10 => Active_MAPK10
   inhibitor: Active_DUSP1
73. Regulation_of_RB1_on_E2F1_using_Physical Interaction (conformational transition): NonActive_E2F1 => Active_E2F1
   inhibitor: Active_RB1